Organism: Arabidopsis thaliana
Source: AraCyc PMN 17

Reaction steps:
1. geranyl pyrophosphate + 7 isopentenyl pyrophosphate => all-trans-nonaprenyl pyrophosphate + 7 pyrophosphate (EC 2.5.1.84)
   enzyme: solanesyl diphosphate synthase, encoded by SPS1 (AT1G78510); located in endoplasmic reticulum; evidence: PMID 12437513, 15653808, 15784989. Note: The Arabidopsis thaliana SPS1 gene was shown to encode a protein with polyprenyl diphosphate synthase activity [PMID 12437513, 15653808]. This was assessed both by phenotypical complementation of the Schizosaccharomyces pombe mutant strain Δdps1 and Δdls1 [PMID 15653808] (note that the recombinant protein was a 45-aminoacid mitochondrial targeting signal from Ppt1, which is known to be located in the mitochondria) and the purification and assay of a recombinant form of the protein [PMID 12437513]. In the latter experiment, it was shown that the enzyme can use FPP or GGPP as substrate and catalyzes the formation of a variety of polyprenyl diphosphate products ranging from C25 (geranylgeranyl pyrophosphate) to C45 (all-trans-nonaprenyl diphosphate) (SPP) but the majority is released as SPP especially when GGPP is used as the substrate [PMID 12437513]. Further enzyme characterization demonstrated that GGPP is preferred as a substrate over FPP [PMID 12437513]. Arabidopsis thaliana possesses two isozymes that catalyze the same reaction. SPS2 supplies the precursor of the plastoquinone side-chain, while SPS1 contributes to the biosynthesis of the ubiquinone side-chain [PMID 15784989].
   enzyme: all-trans-nonaprenyl-diphosphate synthase [geranyl-diphosphate specific], encoded by AT1G36623
   enzyme: solanesyl pyrophosphate synthase, encoded by SPS2 (AT1G17050); located in chloroplast; evidence: PMID 15653808, 12437513, 15784989. Note: The Arabidopsis thaliana SPS2 gene was shown to encode a protein with polyprenyl diphosphate synthase activity [PMID 15653808]. This was assessed by phenotypical complementation of the Schizosaccharomyces pombe mutant strains Δdps1 and Δdls1 [PMID 15653808] (note that the recombinant protein was a 45-aminoacid mitochondrial targeting signal from Ppt1, which is known to be located in the mitochondria) and the purification and assay of a recombinant form of the protein [PMID 12437513]. Arabidopsis thaliana possesses two isozymes that catalyze the same reaction. SPS2 supplies the precursor of the plastoquinone side-chain, while SPS1 contributes to the biosynthesis of the ubiquinone side-chain [PMID 15784989]. Characterization of the enzyme in vitro shows that SPS2 can use FPP or GGPP as substrates and catalyzes the formation of a variety of polyprenyl diphosphate products ranging from C25 (geranylgeranyl pyrophosphate) to C45 (all-trans-nonaprenyl diphosphate) (SPP) but the majority is released as SPP [PMID 15784989], especially when GGPP is used as the substrate. GGPP is the preferred substrate over FPP for SPS2 [PMID 15784989] and SPS1[PMID 12437513]

Genes (3): SPS1, AT1G36623, SPS2

This is the pathway all-trans-nonaprenyl pyrophosphate biosynthesis I

Identifier: PWY-5805
Pathway class: All-trans Polyprenyl Diphosphate Biosynthesis
Part of: superpathway of plastoquinol biosynthesis
Linked pathways: all-trans-nonaprenyl diphosphate -> plastoquinol-9 biosynthesis I -> ubiquinol-9 biosynthesis (late decarboxylation); geranyl pyrophosphate -> geranyl pyrophosphate biosynthesis
References: PMID 15653808, 15024605, 7022156

Summary:
Supporting evidence for this pathway in Arabidopsis thaliana col: This pathway is on the list of Accept-If-Predicted Pathways (AIPP) generated for the COMET project, which includes pathways that are present widely throughout the plant kingdom. The AIPP list contains pathways that are automatically accepted if they are predicted for any plant species database. However, AIPP pathways are not automatically imported into databases if they are not predicted by the Pathologic program. Summary from MetaCyc: Isoprenoids are among the most diverse and widely distributed natural compounds. They include both essential products (sterols, quinones, prenylated proteins, chlorophylls) and secondary metabolites (plant terpenoids and hormones) [PMID 15024605]. In this pathway geranyl pyrophosphate and multiple units of isopentenyl pyrophosphate (IPP) undergo a series of polymerizations to form a polyisoprenoid chain of nine units, known as all-trans-nonaprenyl pyrophosphate or solanesyl diphosphate. The sequential addition of isoprenyl units to geranyl pyrophosphate is performed by polyprenyl diphosphate synthase enzymes such as the Rhodobacter capsulatus enzyme solanesyl diphosphate synthase. Isoprenoid units are added to a maximal length that is determined by the specific enzyme. Most organisms generate polyprenyl chains of predominantly one length. Once completed, the polyprenyl chain is incorporated into other molecules, such as quinones. On the other hand, the enzyme that attaches the polyprenyl chain to the quinone precursor molecule does not have a preference towards a particular length. Thus, the length of the polyprenyl chain in the mature quinone molecule is determined by the predominant polyprenyl diphosphate synthase enzyme of the organism. Quinones with nine isoprenyl units in the side chains are very common. They are the predominant form of plastoquinones, found in green plants and cyanobacteria, and are the major quinones in some large Gram-negative and Gram-positive genera, including the Pseudomonads and the Streptococci. For a review detailing the distribution of polyprenyl chain length in different bacteria, see [PMID 7022156]. Nine-isoprenyl quinones are also found in many animals, including the rat.
